Ribosomal protein S12p Asp methylthiotransferase

Functional roles, each with the reactions it catalyses.

SSU ribosomal protein S12p (S23e)
  (nothing) <=> Protein biosynthesis (rxn13782)

Class: Protein Metabolism > Protein processing and modification